Reaction: Hydroxylamine + Methioninamide <-> NH3 + Methioninoylhydroxamic acid (SABIO-RK)

Rhodococcus sp.: amidase (EC 3.5.1.4). Source: Acyl transfer activity of an amidase from Rhodococcus sp. strain R312: formation of a wide range of hydroxamic acids (PMID 9687439).
  - Methioninamide + Hydroxylamine => NH3 + Methioninoylhydroxamic acid; rate law Ping Pong Bi Bi; recombinant; pH 8, 22 °C; concentration(unknown compound) 0.00165 mg/ml, Km(Methioninamide) 0.0064 M, concentration(Hydroxylamine) 0.5 M, Km(Hydroxylamine) 0.075 M, kcat 180 s^-1, concentration(Methioninamide) 0.1 M